WDR31 (Homo sapiens): relations recorded in Comparative Toxicogenomics Database
This database curates links between chemicals and genes. Its gene-to-gene pairs are inferred by rule, often only because both genes are linked to the same chemical, so the cited papers may not show a direct effect.

WDR31 is affected by CGP 52608 [PMID 28238834]; N(alpha)-methyl-L-tryptophan [PMID 31054353]; Resveratrol [PMID 23557933]; all-trans-retinoic acid [PMID 33167477]; aristolochic acid A [PMID 33212167]; butanal [PMID 26079696]; folic acid [PMID 21867686, 25629700]; gold molecular entity [PMID 34973136]; methyl methanesulfonate [PMID 23649840]; paracetamol [PMID 22230336, 33387578]; pentanal [PMID 26079696]; sunitinib [PMID 31533062]; valproic acid [PMID 29154799].
WDR31 is in a complex with RORA.